Receptor: GPR39
Organism: Homo sapiens
Protein name: G protein-coupled receptor 39

Ligands in cell-cell communication lists:
1. GHRL (Appetite-regulating hormone): listed by Baccin 2019 (via LIANA), CellPhoneDB v5, CellTalkDB, Cellinker (via LIANA), ConnectomeDB2025, LIANA consensus, LRdb, NicheNet v1, NicheNet v2, OmniPath ligrecextra, Ramilowski 2015, connectomeDB2020, iTALK; Signaling by Growth hormone-releasing hormone; ligand-receptor; secreted ligand; literature supported; PMID 16284174
2. (-)-Morphine: listed by MetaLinksDB; metabolite binding; score 382
3. 2-Arachidonyl Glycerol ether: listed by MetaLinksDB; metabolite binding; score 205
4. Acetaldehyde: listed by MetaLinksDB; metabolite binding; score 322
5. Adenosine: listed by MetaLinksDB; metabolite binding; score 237
6. Alfentanil: listed by MetaLinksDB; metabolite binding; score 273
7. Amitriptyline: listed by MetaLinksDB; metabolite binding; score 286
8. Amoxapine: listed by MetaLinksDB; metabolite binding; score 214
9. Amphetamine: listed by MetaLinksDB; metabolite binding; score 275
10. Anandamide: listed by MetaLinksDB; metabolite binding; score 211
11. Carvedilol: listed by MetaLinksDB; metabolite binding; score 274
12. Chlorpromazine: listed by MetaLinksDB; metabolite binding; score 267
13. Ciprofloxacin: listed by MetaLinksDB; metabolite binding; score 282
14. Clenbuterol: listed by MetaLinksDB; metabolite binding; score 276
15. Cyclohexylamine: listed by MetaLinksDB; metabolite binding; score 307
16. D-Mannose: listed by MetaLinksDB; metabolite binding; score 322
17. Desipramine: listed by MetaLinksDB; metabolite binding; score 353
18. Dopamine: listed by MetaLinksDB; metabolite binding; score 349
19. GPNMB (Transmembrane glycoprotein NMB): listed by ConnectomeDB2025; inferred from the human pair; PMID 39455836
20. Glycine: listed by MetaLinksDB; metabolite binding; score 337
21. Histamine: listed by MetaLinksDB; metabolite binding; score 374; metabolite activation
22. Norepinephrine: listed by MetaLinksDB; metabolite binding; score 249
23. Nortriptyline: listed by MetaLinksDB; metabolite binding; score 286
24. Oxymetazoline: listed by MetaLinksDB; metabolite binding; score 270
25. PA(16:0/16:0): listed by MetaLinksDB; metabolite binding; score 322
26. PE(16:0/16:0): listed by MetaLinksDB; metabolite binding; score 322
27. Palmitic acid: listed by MetaLinksDB; metabolite binding; score 467; metabolite activation
28. Polyoxyethylene 40 monostearate: listed by MetaLinksDB; metabolite binding; score 287
29. Prazosin: listed by MetaLinksDB; metabolite binding; score 366
30. Prostaglandin E1: listed by MetaLinksDB; metabolite binding; score 271
31. Prostaglandin E2: listed by MetaLinksDB; metabolite binding; score 309
32. Retinal: listed by MetaLinksDB; metabolite binding; score 322
33. Serotonin: listed by MetaLinksDB; metabolite binding; score 373
34. Tamsulosin: listed by MetaLinksDB; metabolite binding; score 325
35. Thioproperazine: listed by MetaLinksDB; metabolite binding; score 275
36. Thymidine: listed by MetaLinksDB; metabolite binding; score 205
37. Trazodone: listed by MetaLinksDB; metabolite binding; score 209
38. Trehalose: listed by MetaLinksDB; metabolite binding; score 322
39. Valsartan: listed by MetaLinksDB; metabolite binding; score 417; metabolite activation
40. Zinc: listed by MEBOCOST; metabolite receptor
41. beta-Ionone: listed by MetaLinksDB; metabolite binding; score 322